Intermittent metabolic switching, neuroplasticity and brain health
Intermittent metabolic switching, neuroplasticity and brain health. Mark P. Mattson, et al. Nat Rev Neurosci. ;19(2):63-80. PMC5913738, Figure 2

Increased excitatory synaptic activity triggers Ca2+ influx through plasma membrane channels, resulting in the activation of multiple kinases, including calcium/calmodulin-dependent kinases (Ca2+/CaMK) and mitogen-activated protein kinases (MAPKs), nitric oxide synthase (NOS) and the protein phosphatase calcineurin. Neurotrophic factor signalling pathways are also engaged in response to fasting and exercise, resulting in the activation of signalling pathways involving phosphatidylinositol 3-kinase (PI3K), RACα serine/threonine-protein kinase (AKT) and MAPKs. These activity-dependent and neurotrophic-factor-dependent signalling pathways converge on transcription factors, including cAMP-responsive element-binding protein (CREB), nuclear regulatory factor 2 (NRF2; also known as NFE2L2), nuclear factor-κB (NF-κB) and myocyte-specific enhancer factor 2 (MEF2), which induce the expression of many different genes that encode proteins involved in cellular stress adaptation. Three genes that may be particularly important in the enhancement of neuroplasticity and stress resistance in response to intermittent metabolic switching are those encoding brain-derived neurotrophic factor (BDNF), NAD-dependent protein deacetylase sirtuin 3 (SIRT3) and peroxisome proliferator-activated receptor γ coactivator 1α (PGC1α). SIRT3 localizes to the mitochondria, where it deacetylates proteins involved in antioxidant defence (superoxide dismutase [Mn], mitochondrial (SOD2)), energy production (isocitrate dehydrogenase [NADP], mitochondrial (IDH2); acetyl CoA synthase 2 (AceCS2; also known as ACSS1); and electron transport chain (ETC) proteins) and protection against apoptosis (cyclophilin D). PGC1 α is a key transcriptional regulator of mitochondrial biogenesis that acts, in part, by upregulating NRF1 and mitochondrial transcription factor A (TFAM), which, in turn, upregulate oxidative phosphorylation, mitochondrial DNA (mtDNA) replication and transcription and mitochondrial protein import. CREB, NRF2 and NF-κB induce the expression of antioxidant enzymes, DNA repair enzymes, anti-apoptotic proteins and protein chaperones and Ca2+-handling proteins. The ketone β-hydroxybutyrate (BHB), which is elevated during fasting and extended exercise, provides an energy substrate for neurons and induces the expression of BDNF. The reduction in availability of glucose and amino acids during fasting and exercise results in a reduction in the AMP:ATP ratio, which activates AMP kinase (AMPK) and, in turn, stimulates autophagy. The reduction in glucose and amino acid availability also reduces activation of mammalian target of rapamycin (mTOR) and further enhances the AMPK-driven autophagy pathway. AMPK activates the serine/threonine-protein kinase ULK1 (ULK1) complex, which stimulates engulfment of damaged proteins and organelles in autophagosomes, which, in turn, fuse with lysosomes. Collectively, activation of these different pathways in response to the metabolic switch bolsters neuronal bioenergetics, improves Ca2+ handling and protects against oxidative, excitotoxic and proteotoxic stress. AC, acetyl group; LC3-PE, light chain 3– phosphatidylethanolamine; NAM, nicotinamide adenine mononucleotide; OXPHOS, ETC complexes involved in oxidative phosphorylation.

Possible Homo sapiens genes, matched automatically to the figure's text: BDNF, SIRT3, NRF1, TFAM, SOD2, IDH2, MTOR, ULK1
